Plata2010_P_falciparum_iTH366 (BioModels MODEL1007060000): Carbohydrates MannoseFructoseMetabolism
Organism: Plasmodium falciparum
8 reactions and 6 genes.

1. hexokinase (HEX1), EC 2.7.1.1
   ATP_C10H12N5O13P3 + D Glucose → ADP_C10H12N5O10P2 + D Glucose 6 phosphate + H_H  (cytosol)
   Genes: PFF1155w

2. GDP-L-fucose_synthase (GFUCS), EC 1.1.1.271
   GDP 4 dehydro 6 deoxy D mannose + H_H + Nicotinamide adenine dinucleotide phosphate reduced → GDP L fucose + NADP+  (cytosol)
   Genes: PF10_0137

3. mannose-1-phosphate_guanylyltransferase (MAN1PT), EC 2.7.7.13
   GTP_C10H12N5O14P3 + H_H + D Mannose 1 phosphate → GDP D mannose + Diphosphate_HO7P2  (cytosol)
   Genes: PF14_0774

4. hexokinase (HEX7), EC 2.7.1.1
   ATP_C10H12N5O13P3 + D Fructose → ADP_C10H12N5O10P2 + D Fructose 6 phosphate + H_H  (cytosol)
   Genes: PFF1155w

5. Mannose-6-phosphate_isomerase (MAN6PI), EC 5.3.1.8
   D Mannose 6 phosphate ⇌ D Fructose 6 phosphate  (cytosol)
   Genes: MAL8P1_156

6. GDP-mannose_4,6-dehydratase (GMAND), EC 4.2.1.47
   GDP D mannose → GDP 4 dehydro 6 deoxy D mannose + H2O_H2O  (cytosol)
   Genes: PF08_0077

7. hexokinase (HEX8), EC 2.7.1.1
   ATP_C10H12N5O13P3 + D Mannose → ADP_C10H12N5O10P2 + D Mannose 6 phosphate + H_H  (cytosol)
   Genes: PFF1155w

8. Phosphomannomutase (PMANM), EC 5.4.2.8
   D Mannose 1 phosphate ⇌ D Mannose 6 phosphate  (cytosol)
   Genes: PF10_0169